Organism: Klebsiella variicola (strain 342) (Klebsiella pneumoniae)

Sub-pathway: malonyl-CoA from acetyl-CoA
Step 1 of 1: Acetyl-coenzyme A carboxylase carboxyl transferase subunit alpha, gene accA (KPK_4535), UniProt B5Y1I6, EC 2.1.3.15
  N(6)-carboxybiotinyl-L-lysyl-[protein] + acetyl-CoA = N(6)-biotinyl-L-lysyl-[protein] + malonyl-CoA [RHEA:54728]
  Location: Cytoplasm
  Function: Component of the acetyl coenzyme A carboxylase (ACC) complex. First, biotin carboxylase catalyzes the carboxylation of biotin on its carrier protein (BCCP) and then the CO(2) group is transferred by the carboxyltransferase to acetyl-CoA to form malonyl-CoA.
  Evidence for the pathway: by sequence model

Pathway: malonyl-CoA biosynthesis (lipid metabolism) in Klebsiella variicola (strain 342) (Klebsiella pneumoniae).
